NDUFS8 (Homo sapiens): relations recorded in Recon X
Pathway Commons derived these pairs by rule from the database's reactions. Any PMIDs belong to those reactions, and may not test the pair.

NDUFS8 catalyses a step that follows the step catalysed by ABAT [PMID 2925663, 7721088, 8155713, 8269919, 8786138, 9417993 and 1 more]; ALDH1B1 [PMID 7180843, 10453733, 11047755, 19185523, 19185524]; ALDH2 [PMID 7180843, 10453733, 11047755, 19185523, 19185524]; ALDH3A2 [PMID 7180843, 10453733, 11047755, 19185523, 19185524]; ALDH7A1 [PMID 7180843, 10453733, 11047755, 19185523, 19185524]; ALDH9A1 [PMID 7180843, 10453733, 11047755, 19185523, 19185524]; CFAP410 [PMID 340460, 2115809, 2923620, 3338458, 7180843, 8401296 and 8 more]; COQ3 [PMID 1965190, 7180843, 7380842, 10777520, 11051212, 19185523 and 1 more]; ENTPD1 [PMID 3081514, 7180843, 19185523, 19185524]; ENTPD3 [PMID 3081514, 7180843, 19185523, 19185524]; ENTPD8 [PMID 3081514, 7180843, 19185523, 19185524]; LEFTY1 [PMID 3597357, 7180843, 9214289, 19185523, 19185524]; MARK1 [PMID 340460, 2115809, 2923620, 3338458, 7180843, 8401296 and 8 more]; PFKL [PMID 340460, 2115809, 2923620, 3338458, 7180843, 8401296 and 8 more]; PFKM [PMID 340460, 2115809, 2923620, 3338458, 7180843, 8401296 and 8 more]; PFKP [PMID 340460, 2115809, 2923620, 3338458, 7180843, 8401296 and 8 more]; PYCR1 [PMID 3597357, 7180843, 9214289, 19185523, 19185524]; PYCR2 [PMID 3597357, 7180843, 9214289, 19185523, 19185524]; PYCR3 [PMID 3597357, 7180843, 9214289, 19185523, 19185524]; VNN1 [PMID 7180843, 10453733, 11047755, 19185523, 19185524]; VNN2 [PMID 7180843, 10453733, 11047755, 19185523, 19185524]; VNN3P [PMID 7180843, 10453733, 11047755, 19185523, 19185524].
NDUFS8 catalyses a step that precedes the step catalysed by ABAT [PMID 2925663, 7721088, 8155713, 8269919, 8786138, 9417993 and 1 more]; ALDH1B1 [PMID 7180843, 10453733, 11047755, 19185523, 19185524]; ALDH2 [PMID 7180843, 10453733, 11047755, 19185523, 19185524]; ALDH3A2 [PMID 7180843, 10453733, 11047755, 19185523, 19185524]; ALDH7A1 [PMID 7180843, 10453733, 11047755, 19185523, 19185524]; ALDH9A1 [PMID 7180843, 10453733, 11047755, 19185523, 19185524]; CFAP410 [PMID 340460, 2115809, 2923620, 3338458, 7180843, 8401296 and 8 more]; ENTPD1 [PMID 3081514, 7180843, 19185523, 19185524]; ENTPD3 [PMID 3081514, 7180843, 19185523, 19185524]; ENTPD8 [PMID 3081514, 7180843, 19185523, 19185524]; LEFTY1 [PMID 3597357, 7180843, 9214289, 19185523, 19185524]; MARK1 [PMID 340460, 2115809, 2923620, 3338458, 7180843, 8401296 and 8 more]; PFKL [PMID 340460, 2115809, 2923620, 3338458, 7180843, 8401296 and 8 more]; PFKM [PMID 340460, 2115809, 2923620, 3338458, 7180843, 8401296 and 8 more]; PFKP [PMID 340460, 2115809, 2923620, 3338458, 7180843, 8401296 and 8 more]; PYCR1 [PMID 3597357, 7180843, 9214289, 19185523, 19185524]; PYCR2 [PMID 3597357, 7180843, 9214289, 19185523, 19185524]; PYCR3 [PMID 3597357, 7180843, 9214289, 19185523, 19185524]; VNN1 [PMID 7180843, 10453733, 11047755, 19185523, 19185524]; VNN2 [PMID 7180843, 10453733, 11047755, 19185523, 19185524]; VNN3P [PMID 7180843, 10453733, 11047755, 19185523, 19185524].
NDUFS8 controls consumption of 4-Aminobutanoate [PMID 2925663, 8155713, 8269919, 8786138, 9417993]; 4-ammoniobutanal [PMID 2925663, 8155713, 8269919, 8786138, 9417993]; coenzyme Q10 [PMID 7180843, 9878551, 11695836, 12231006, 12837546, 14741580 and 5 more].
NDUFS8 controls production of 4-Aminobutanoate [PMID 2925663, 8155713, 8269919, 8786138, 9417993]; 4-ammoniobutanal [PMID 2925663, 8155713, 8269919, 8786138, 9417993]; ubiquinol-10 [PMID 7180843, 19185523, 19185524].
NDUFS8 is in a complex with NDUFA1 [PMID 12611891, 14681455, 16756485, 16828051, 24344204, 30030361]; NDUFA10 [PMID 12611891, 14681455, 16756485, 16828051, 24344204, 30030361]; NDUFA11 [PMID 12611891, 14681455, 15317750, 16756485, 16828051, 24344204 and 1 more]; NDUFA12 [PMID 12611891, 14681455, 15317750, 16756485, 16828051, 24344204 and 1 more]; NDUFA13 [PMID 12611891, 14681455, 15317750, 16756485, 16828051, 24344204 and 1 more]; NDUFA2 [PMID 12611891, 14681455, 15317750, 16756485, 16828051, 24344204 and 1 more]; NDUFA3 [PMID 12611891, 14681455, 16756485, 16828051, 24344204, 30030361]; NDUFA4 [PMID 12611891]; NDUFA5 [PMID 12611891, 14681455, 15317750, 16756485, 16828051, 24344204 and 1 more]; NDUFA6 [PMID 12611891, 14681455, 16756485, 16828051, 24344204, 30030361]; NDUFA7 [PMID 12611891, 14681455, 15317750, 16756485, 16828051, 24344204 and 1 more]; NDUFA8 [PMID 12611891, 14681455, 16756485, 16828051, 24344204, 30030361]; NDUFA9 [PMID 12611891, 14681455, 16756485, 16828051, 24344204, 30030361]; NDUFAB1 [PMID 12611891, 14681455, 16756485, 16828051, 24344204, 30030361]; NDUFB1 [PMID 12611891, 14681455, 16756485, 16828051, 24344204, 30030361]; NDUFB10 [PMID 12611891, 14681455, 16756485, 16828051, 24344204, 30030361]; NDUFB2 [PMID 12611891, 14681455, 16756485, 16828051, 24344204, 30030361]; NDUFB3 [PMID 12611891, 14681455, 16756485, 16828051, 24344204, 30030361]; NDUFB4 [PMID 12611891, 14681455, 16756485, 16828051, 24344204, 30030361]; NDUFB5 [PMID 12611891, 14681455, 16756485, 16828051, 24344204, 30030361]; NDUFB6 [PMID 12611891, 14681455, 16756485, 16828051, 24344204, 30030361]; NDUFB7 [PMID 12611891, 14681455, 16756485, 16828051, 24344204, 30030361]; NDUFB8 [PMID 12611891, 14681455, 16756485, 16828051, 24344204, 30030361]; NDUFB9 [PMID 12611891, 14681455, 16756485, 16828051, 24344204, 30030361]; NDUFC1 [PMID 12611891, 14681455, 16756485, 16828051, 24344204, 30030361].
NDUFS8 is in a complex with NDUFC2 [PMID 12611891, 14681455, 16756485, 16828051, 24344204, 30030361]; NDUFS1 [PMID 12611891, 14681455, 15317750, 16756485, 16828051, 24344204 and 1 more]; NDUFS2 [PMID 12611891, 14681455, 15317750, 16756485, 16828051, 24344204 and 1 more]; NDUFS3 [PMID 12611891, 14681455, 15317750, 16756485, 16828051, 24344204 and 1 more]; NDUFS4 [PMID 12611891, 14681455, 15317750, 16756485, 16828051, 24344204 and 1 more]; NDUFS5 [PMID 12611891, 14681455, 16756485, 16828051, 24344204, 30030361]; NDUFS6 [PMID 12611891, 14681455, 15317750, 16756485, 16828051, 24344204 and 1 more]; NDUFS7 [PMID 12611891, 14681455, 15317750, 16756485, 16828051, 24344204 and 1 more]; NDUFV1 [PMID 12611891, 14681455, 15317750, 16756485, 16828051, 24344204 and 1 more]; NDUFV2 [PMID 12611891, 14681455, 15317750, 16756485, 16828051, 24344204 and 1 more]; NDUFV3 [PMID 12611891, 14681455, 15317750, 16756485, 16828051, 24344204 and 1 more]; TUSC3.